MNXR133595: phosphoinositide 5-phosphatase

Reaction: 1D-myo-inositol 1,4,5,6-tetrakisphosphate (MNXM1102088) + H2O (WATER) = 1D-myo-inositol 3,4,6-trisphosphate (MNXM114099) + phosphate (MNXM9)
Mass and charge balanced.
Compounds:
- 1D-myo-inositol 1,4,5,6-tetrakisphosphate (MNXM1102088; chebi:57627), C6H8O18P4, charge -8, SMILES O=P([O-])([O-])O[C@@H]1[C@@H](OP(=O)([O-])[O-])[C@H](OP(=O)([O-])[O-])[C@@H](O)[C@@H](O)[C@H]1OP(=O)([O-])[O-]
- H2O (WATER; mnx:WATER), H2O, charge 0, SMILES [H]O[H]
- 1D-myo-inositol 3,4,6-trisphosphate (MNXM114099; chebi:189099), C6H9O15P3, charge -6, SMILES O=P([O-])([O-])O[C@H]1[C@H](O)[C@H](O)[C@H](OP(=O)([O-])[O-])[C@@H](OP(=O)([O-])[O-])[C@@H]1O
- phosphate (MNXM9; chebi:43474), HO4P, charge -2, SMILES [H]OP(=O)([O-])[O-]
EC numbers: 3.1.3.36 (phosphoinositide 5-phosphatase)

The same reaction in each source database:
- SABIO-RK 7973: H2O + 1D-myo-Inositol 1,4,5,6-tetrakisphosphate = Phosphate + Inositol 1,4,6-trisphosphate
